MNXR113548: CTP:N,N'-diacetyllegionaminate cytidylyltransferase

Reaction: CTP + N,N-diacetyllegionaminate = diphosphate + CMP-N,N-diacetyllegionaminate
Mass and charge balanced.
EC numbers: 2.7.7.82 (CMP-N,N'-diacetyllegionaminic acid synthase)

The same reaction in each source database:
- KEGG R10182 (CTP:N,N'-diacetyllegionaminate cytidylyltransferase): CTP + N,N'-Diacetyllegionaminate <=> CMP-N,N'-diacetyllegionaminate + Diphosphate
- MetaCyc RXN-12239: CTP + 5,7-diacetamido-3,5,7,9-tetradeoxy-D-glycero-D-galacto-nonulopyranosonate => CMP-N,N'-diacetyllegionaminate + diphosphate
- Rhea 34675: N,N-diacetyllegionaminate + CTP = CMP-N,N-diacetyllegionaminate + diphosphate
- ModelSEED rxn22648 (CMP-legionaminate synthase; CTP:N,N'-diacetyllegionaminate cytidylyltransferase; RXN-12239.c): CTP + 5,7-diacetamido-3,5,7,9-tetradeoxy-D-glycero-D-galacto-nonulopyranosonic acid = PPi + H+ + CMP-legionaminate
